Organism: Pseudomonas aeruginosa PAO1
Location: Unknown
Specific function: hydrolase activity

Protein: hypothetical protein (PA1166)